Organism: Legionella pneumophila (strain Lens)

Member: Anhydro-N-acetylmuramic acid kinase, gene anmK (lpl1354), UniProt Q5WWU5, EC 2.7.1.170
  1,6-anhydro-N-acetyl-beta-muramate + ATP + H2O = N-acetyl-D-muramate 6-phosphate + ADP + H(+) [RHEA:24952]
  Function: Catalyzes the specific phosphorylation of 1,6-anhydro-N-acetylmuramic acid (anhMurNAc) with the simultaneous cleavage of the 1,6-anhydro ring, generating MurNAc-6-P. Is required for the utilization of anhMurNAc either imported from the medium or derived from its own cell wall murein, and thus plays a role in cell wall recycling.
  Evidence for the pathway: by sequence model

Pathway: peptidoglycan recycling (cell wall biogenesis) in Legionella pneumophila (strain Lens).
